# AraR regulon

Organism: Shewanella sp MR-4
Source: RegPrecise 3
Regulator type: Transcription factor
Regulation mode: repressor
Size: 18 genes in 5 operons
Method: comparative genomics reconstruction; positions are relative to the first gene's start codon

Regulated operons:
Operon omp(Ara)
  Site: AAGTAATACAATACTACTG at -521 (score 5.8)
  omp(Ara) (Shewmr4_1998): Arabinose-regulated TonB-dependent outer membrane receptor
Operon abnA-Shewana3_2087-araL
  Site: CAGTAGTATTGTATTACTT at -85 (score 5.8)
  abnA (Shewmr4_1999): Arabinan endo-1,5-alpha-L-arabinosidase (EC 3.2.1.99)
  Shewana3_2087 (Shewmr4_2000): membrane protein, putative
  araL (Shewmr4_2001): L-arabinolactonase (EC 3.1.1.15)
Operon arb43
  Site: TGGTATTACTATAATACCA at -45 (score 6)
  arb43 (Shewmr4_1982): Hypothetical glycoside hydrolase, family 43, similar to arabinosidase
Operon araC-araY-araM-araU-araV-araW-araZ-abfA1-abfA2
  Site: TGGTATTATAGTAATACCA at -150 (score 6)
  araC (Shewmr4_1983): L-arabonate dehydratase (EC 4.2.1.25)
  araY (Shewmr4_1984): predicted L-arabinose 1-dehydrogenase (EC 1.1.1.46)
  araM (Shewmr4_1985): L-arabinose-specific 1-epimerase (mutarotase)
  araU (Shewmr4_1986): Predicted L-arabinose ABC transport system, periplasmic arabinose-binding protein
  araV (Shewmr4_1987): Predicted L-arabinose ABC transport system, ATP-binding protein
  araW (Shewmr4_1988): Predicted L-arabinose ABC transport system, permease protein 1
  araZ (Shewmr4_1989): Predicted L-arabinose ABC transport system, permease protein 2
  abfA1 (Shewmr4_1990): Alpha-L-arabinofuranosidase II precursor (EC 3.2.1.55), periplasmic
  abfA2 (Shewmr4_1991): Alpha-L-arabinofuranosidase II precursor (EC 3.2.1.55), cytoplasmic
Operon araB-araD-araA-araX
  Sites: AAATCATATTGTATTACTA at -108 (score 4.8); TAGTAATATTGTAGTACTA at -81 (score 6.1)
  araB (Shewmr4_1977): Ribulokinase (EC 2.7.1.16)
  araD (Shewmr4_1978): L-ribulose-5-phosphate 4-epimerase (EC 5.1.3.4)
  araA (Shewmr4_1979): L-arabinose isomerase (EC 5.3.1.4)
  araX (Shewmr4_1980): Hypothetical phosphoglucomutase family hydrolase in arabinose utilization cluster

Biological process: Arabinose utilization
Effector: Arabinose
Regulator family: GntR/Others
Regulator locus tag: Shewmr4_1981
Regulog: AraR - Shewanellaceae
